# Ribonuclease MRP complex
Organism: Saccharomyces cerevisiae S288C
Complex Portal accession: CPX-3284
Also called: Ribonuclease MRP; NuMRP; RNAse MRP
Assembly: Heterododecamer

Site-specific endonuclease, closely related to RNAse P complex (CPX-1873). Most protein subunits are common between the two complexes, only SNM1 and RNP1 are unique to MRP, as well as the RNA component NME1. RNAse MRP is involved in rRNA processing in the nucleolus, but during exit from mitosis it also localizes to specialized cytoplasmic P bodies and participates in cleaving CLB2 mRNA. The RNA subunit NME1 is a catalytically active ribozyme that is capable of both recognizing and cleaving substrates, Despite its name (Mitochondrial RNA Processing) the nucleolar complex is not involved in processing mitochondrial RNA.

Properties: Abundance of the complex is estimated to be ~400 copies/cell, about the same as RNAse P.

Gene Ontology: ribonuclease MRP complex (GO:0000172); single-stranded RNA binding (GO:0003727); maturation of 5.8S rRNA (GO:0000460); ribonuclease MRP activity (GO:0000171)

Components:
POP5 (Ribonuclease P/MRP protein subunit POP5, UniProt P28005), 1 copy
POP8 (Ribonucleases P/MRP protein subunit POP8, UniProt P38208), 1 copy
POP7 (Ribonucleases P/MRP protein subunit POP7, UniProt P38291), 1 copy
POP4 (RNases MRP/P 32.9 kDa subunit, UniProt P38336), 1 copy
RPP1 (Ribonuclease P/MRP protein subunit RPP1, UniProt P38786), 2 copies
SNM1 (Ribonuclease MRP protein subunit SNM1, UniProt P40993), 1 copy
POP1 (Ribonucleases P/MRP protein subunit POP1, UniProt P41812), 1 copy
POP6 (Ribonucleases P/MRP protein subunit POP6, UniProt P53218), 1 copy
POP3 (Ribonucleases P/MRP protein subunit POP3, UniProt P53833), 1 copy
RMP1 (Ribonuclease MRP protein subunit RMP1, UniProt Q12530), 1 copy
RNA URS000006F31F_559292, 1 copy

EC: 3.1.26.5
PDB structures: 3IAB
EMDB maps: EMD-1928, EMD-30296
Evidence: physical interaction evidence used in manual assertion (ECO:0000353); wwpdb:7C79
References: PMID 20086051, PMID 17881380, PMID 22332141, PMID 20627997, PMID 32586950